Organism: Homo sapiens

Regulation collected from pathway and interaction resources:
PALS1 (Protein PALS1) acts on [this gene product] [HINT, IntAct, PDZBase, SPIKE; PMID 11927608, 17920587, 25760605, 33758649, 15914641]
FOXP3 (Forkhead box protein P3) regulates transcription of [this gene product] [HTRIdb; PMID 20554955]

Intercellular roles and location: cell surface, ecm, intracellular, plasma membrane, plasma membrane transmembrane, secreted, transmembrane, transmembrane predicted

Target: CRB1
Identifier: P82279
Protein name: Protein crumbs homolog 1